Curated chemical-gene interactions, Comparative Toxicogenomics Database
Organism: Rattus norvegicus

The compound affects the expression of mRNA:
- Abcc1, Adat1, Apaf1, Arfgef1, Arhgap18, Atf4, Bag3, Bbx, Bcl11a, Cbs, Cdc42ep4, Cln8, Coch, Cycs, Cyfip2, Decr2, Dlg5, Dlx1, Ep400, Ets2, Etv5, Flnb, Gas2l3, Gja1, Gpd2, Hebp2, Hk2, Hoxa4, Hoxb9, Itga3, Mtf2, Myo10, Nckap1l, Nphp1, Pdgfa, Piga, Pkp2, Polr3k, Rabgef1, Rlf, Rora, Slc1a5, Slk, Smyd4, Spry4, Stt3a, Tceal1, Tfdp1, Tmem37, Ube2b, Zfp638 (PMID 21664453)

The compound results in decreased expression of protein:
- Cdc42, Csnk1e, Map2, Rac1 (PMID 19000711)
- Dlg4, Eef1a1, Snap25, Syp (PMID 26965727)
- Epo, Hif1a, Slc2a1, Vegfa (PMID 32461003)
- Bcl2, Mbp (PMID 35373622)
- Egfr, Met (PMID 17298174)
- Gria1, Itpr1 (PMID 32140736)
- Alb (PMID 18821721)
- Gfap (PMID 15288508)
- Mpst (PMID 19059321)
- Nefh (PMID 25545984)
- Nqo1 (PMID 32544743)
- Rhoa (PMID 23220560)
- Selenop (PMID 25975991)

The compound results in increased expression of protein:
- Il1b, Il6, Nos2, Rhoa, Tnf (PMID 30462329)
- Ache, Bax, Casp3, Mapk8 (PMID 35373622)
- Cbx3, Cdkn1a, Cdkn2a (PMID 22918959)
- Gpx1, Sod2, Txnrd1 (PMID 23832298)
- Havcr1, Ren (PMID 26612503)
- Arc (PMID 32140736)
- Ggt1 (PMID 24941299)
- Necap1 (PMID 19059321)
- Nfe2l2 (PMID 21351162)
- S100b (PMID 15288508)

The compound results in increased expression of mRNA:
- Cdh7, Cdx2, Frem2, Smarcc1 (PMID 21664453)
- Gpx1, Sod2, Txnrd1 (PMID 23832298)
- Hmox1, Nqo1, Slc7a11 (PMID 18815141)
- Havcr1, Mmp7 (PMID 21126564)
- Rab3d, Ttr (PMID 18077114)
- Hmga1 (PMID 22918959)

The compound results in decreased expression of mRNA:
- Amotl2, Araf, Csad, Mapk9, Mbp, Pcp2, Rab5c, Tspan5 (PMID 18077114)
- Bmi1, mt-Cytb, Dnmt3b (PMID 22918959)
- Cyp2e1 (PMID 22792809)

The compound results in decreased activity of protein:
- Ache, G6pd, Gsr (PMID 24941299)
- Cat (PMID 15451045)
- Gpx3 (PMID 25975991)
- Txnrd1 (PMID 18321861)

The compound results in decreased phosphorylation of protein:
- Akt1, Mapk1, Mapk3, Ntrk1 (PMID 25545984)
- Mtor (PMID 32140736)
- Rps6kb1 (PMID 26965727)

The compound results in increased activity of protein:
- Casp3 (PMID 21300091)
- Fyn (PMID 17298174)
- Gsr (PMID 25975991)
- Hras (PMID 28837763)

The compound results in increased phosphorylation of protein:
- Mapk1, Mapk3 (PMID 21300091)
- Cbl (PMID 17298174)
- Rela (PMID 30462329)

The compound affects the splicing of mRNA:
- Cnp, Mbp, Plp1 (PMID 25936639)

The compound affects the expression of protein:
- App (PMID 25056787)
- Cdc42 (PMID 30462329)

The compound results in increased expression of:
- Ager (PMID 25056787)

The compound results in decreased expression of:
- Lrp1 (PMID 25056787)

The compound results in increased degradation of protein:
- Nefh (PMID 32140736)

The compound affects the localization of protein:
- Nfe2l2 (PMID 21351162)

The compound binds to protein:
- Nr3c1 (PMID 29499248)

The compound results in decreased transport of protein:
- Slc22a5 (PMID 22900493)

Interactions in context:
- the compound results in decreased phosphorylation of and results in decreased activity of AKT1 protein (PMID 17298174)
- [the compound co-treated with Polychlorinated Biphenyls co-treated with Pesticides] results in increased expression of ALB protein (PMID 19059321)
- Apigenin inhibits the reaction [the compound results in increased expression of BAX protein] (PMID 35373622)
- Apigenin inhibits the reaction [the compound results in decreased expression of BCL2 protein] (PMID 35373622)
- Apigenin inhibits the reaction [the compound results in increased expression of CASP3 protein] (PMID 35373622)
- ebselen inhibits the reaction [the compound results in increased activity of CASP3 protein] (PMID 21300091)
- CBL protein affects the reaction [the compound results in increased ubiquitination of and results in increased degradation of PDGFRA protein] (PMID 17298174)
- 2-Methoxyestradiol promotes the reaction [the compound results in decreased expression of EPO protein] (PMID 32461003)
- benzyloxycarbonylleucyl-leucyl-leucine aldehyde inhibits the reaction [the compound results in decreased expression of EPO protein] (PMID 32461003)
- cobaltous chloride inhibits the reaction [the compound results in decreased expression of EPO protein] (PMID 32461003)
- HIF1A protein inhibits the reaction [the compound results in decreased expression of EPO protein] (PMID 32461003)
- protocatechuic acid inhibits the reaction [the compound results in decreased expression of EPO protein] (PMID 32461003)
- FYN protein affects the reaction [the compound results in increased ubiquitination of and results in increased degradation of PDGFRA protein] (PMID 17298174)
- [fasudil co-treated with the compound] results in increased expression of and results in increased phosphorylation of GAP43 protein (PMID 30462329)
- 2-Methoxyestradiol promotes the reaction [the compound results in decreased expression of HIF1A protein] (PMID 32461003)
- benzyloxycarbonylleucyl-leucyl-leucine aldehyde inhibits the reaction [the compound results in decreased expression of HIF1A protein] (PMID 32461003)
- cobaltous chloride inhibits the reaction [the compound results in decreased expression of HIF1A protein] (PMID 32461003)
- HIF1A protein inhibits the reaction [the compound results in decreased expression of SLC2A1 protein] (PMID 32461003)
- HIF1A protein inhibits the reaction [the compound results in decreased expression of VEGFA protein] (PMID 32461003)
- protocatechuic acid inhibits the reaction [the compound results in decreased expression of HIF1A protein] (PMID 32461003)
- NFE2L2 mRNA affects the reaction [the compound results in increased expression of HMOX1 mRNA] (PMID 21351162)
- NFE2L2 protein promotes the reaction [the compound results in increased expression of HMOX1 mRNA] (PMID 18815141)
- [the compound co-treated with Polychlorinated Biphenyls co-treated with Pesticides] results in decreased expression of HSPD1 protein (PMID 19059321)
- Apigenin inhibits the reaction [the compound results in increased expression of IL1B protein] (PMID 35373622)
- fasudil inhibits the reaction [the compound results in increased expression of IL1B protein] (PMID 30462329)
- fasudil inhibits the reaction [the compound results in increased expression of IL6 protein] (PMID 30462329)
- ebselen inhibits the reaction [the compound results in increased phosphorylation of MAPK1 protein] (PMID 21300091)
- the compound results in decreased phosphorylation of and results in decreased activity of MAPK1 protein (PMID 17298174)
- sodium tetrasulfide inhibits the reaction [the compound results in increased phosphorylation of MAPK1 protein] (PMID 28837763)
- ebselen inhibits the reaction [the compound results in increased phosphorylation of MAPK3 protein] (PMID 21300091)
- the compound results in decreased phosphorylation of and results in decreased activity of MAPK3 protein (PMID 17298174)
- sodium tetrasulfide inhibits the reaction [the compound results in increased phosphorylation of MAPK3 protein] (PMID 28837763)
- Apigenin inhibits the reaction [the compound results in increased expression of MAPK8 protein] (PMID 35373622)
- Apigenin inhibits the reaction [the compound results in decreased expression of MPG protein] (PMID 35373622)
- [the compound co-treated with Polychlorinated Biphenyls co-treated with Pesticides] results in decreased expression of NECAP1 protein (PMID 19059321)
- the compound affects the localization of and results in increased activity of NFE2L2 protein (PMID 18815141)
- NFE2L2 mRNA affects the reaction [the compound results in increased expression of NQO1 mRNA] (PMID 21351162)
- NFE2L2 mRNA affects the reaction [the compound results in increased expression of SLC7A11 mRNA] (PMID 21351162)
- NFE2L2 protein affects the susceptibility to the compound (PMID 21351162)
- PIK3R1 protein promotes the reaction [the compound results in increased activity of NFE2L2 protein] (PMID 18815141)
- NOS1 protein results in increased susceptibility to the compound (PMID 28837763)
- fasudil inhibits the reaction [the compound results in increased expression of NOS2 protein] (PMID 30462329)
- the compound inhibits the reaction [Lipopolysaccharides results in increased expression of NOS2 protein] (PMID 19039081)
- G(M1) Ganglioside inhibits the reaction [the compound results in decreased phosphorylation of NTRK1 protein] (PMID 25545984)
- MCC-257 inhibits the reaction [the compound results in decreased phosphorylation of NTRK1 protein] (PMID 25545984)
- the compound results in decreased expression of and results in decreased phosphorylation of and results in decreased activity of PDGFRA protein (PMID 17298174)
- the compound results in increased ubiquitination of and results in increased degradation of PDGFRA protein (PMID 17298174)
- the compound inhibits the reaction [Lipopolysaccharides results in increased activity of RAF1 protein] (PMID 19039081)
- fasudil inhibits the reaction [the compound results in increased phosphorylation of RELA protein] (PMID 30462329)
- the compound results in increased expression of and results in increased cleavage of ROCK1 protein (PMID 30462329)
- Acetylcysteine affects the reaction [the compound results in decreased transport of SLC22A5 protein] (PMID 22900493)
- Cysteine inhibits the reaction [the compound results in decreased transport of SLC22A5 protein] (PMID 22900493)
- Dithioerythritol inhibits the reaction [the compound results in decreased transport of SLC22A5 protein] (PMID 22900493)
- 2-Methoxyestradiol promotes the reaction [the compound results in decreased expression of SLC2A1 protein] (PMID 32461003)
- benzyloxycarbonylleucyl-leucyl-leucine aldehyde inhibits the reaction [the compound results in decreased expression of SLC2A1 protein] (PMID 32461003)
- cobaltous chloride inhibits the reaction [the compound results in decreased expression of SLC2A1 protein] (PMID 32461003)
- protocatechuic acid inhibits the reaction [the compound results in decreased expression of SLC2A1 protein] (PMID 32461003)
- Apigenin inhibits the reaction [the compound results in increased expression of TNF protein] (PMID 35373622)
- fasudil inhibits the reaction [the compound results in increased expression of TNF protein] (PMID 30462329)
- [the compound co-treated with Polychlorinated Biphenyls co-treated with Pesticides] results in increased expression of TSHB protein (PMID 19059321)
- [the compound co-treated with Polychlorinated Biphenyls co-treated with Pesticides] results in decreased expression of VDAC2 protein (PMID 19059321)
- 2-Methoxyestradiol promotes the reaction [the compound results in decreased expression of VEGFA protein] (PMID 32461003)
- benzyloxycarbonylleucyl-leucyl-leucine aldehyde inhibits the reaction [the compound results in decreased expression of VEGFA protein] (PMID 32461003)
- cobaltous chloride inhibits the reaction [the compound results in decreased expression of VEGFA protein] (PMID 32461003)
- protocatechuic acid inhibits the reaction [the compound results in decreased expression of VEGFA protein] (PMID 32461003)

Effects on cell and tissue processes:
- Dexamethasone promotes the reaction [the compound results in increased apoptotic process], in Cerebellum, Neurons (PMID 11114198)
- G(M1) Ganglioside inhibits the reaction [the compound results in increased apoptotic process], in PC12 Cells (PMID 25545984)
- MCC-257 inhibits the reaction [the compound results in increased apoptotic process], in PC12 Cells (PMID 25545984)
- MCC-257 inhibits the reaction [the compound results in increased apoptotic process], in Cerebellum (PMID 25545984)
- the compound results in increased apoptotic process, in Cerebellum, Neurons (PMID 11114198)
- the compound results in increased apoptotic process, in PC12 Cells (PMID 25545984)
- the compound results in increased apoptotic process, in Cerebellum (PMID 25545984)
- the compound results in increased axo-dendritic transport, in Retinal Ganglion Cells (PMID 2430425)
- fasudil inhibits the reaction [the compound results in decreased axonogenesis], in Spinal Nerve Roots (PMID 30462329)
- the compound results in decreased axonogenesis, in Spinal Nerve Roots (PMID 30462329)
- [[[the compound results in decreased expression of RAC1 protein] which results in decreased neuron projection] which results in decreased axonogenesis] which results in increased positive regulation of neuron apoptotic process, in Cerebral Cortex, Neurons, Cells, Cultured (PMID 19000711)
- 2-(2-amino-3-methoxyphenyl)-4H-1-benzopyran-4-one inhibits the reaction [the compound results in increased cell death], in Cerebellum, Neurons, Cells, Cultured (PMID 28837763)
- Methionine inhibits the reaction [the compound analog results in increased cell death], in Brain, Cell Line, Tumor (PMID 23727015)
- the compound analog results in increased cell death, in Brain, Cell Line, Tumor (PMID 23727015)
- the compound results in increased cell death, in Brain, Cell Line, Tumor (PMID 23727015)
- the compound results in increased cell death, in PC12 Cells (PMID 28837763)
- the compound results in increased cell death, in Cerebellum, Neurons, Cells, Cultured (PMID 28837763)
- NOS1 protein promotes the reaction [the compound results in increased cell death], in PC12 Cells (PMID 28837763)
- polyethylene glycol-superoxide dismutase inhibits the reaction [the compound results in increased cell death], in Cerebellum, Neurons, Cells, Cultured (PMID 28837763)
- sodium tetrasulfide inhibits the reaction [the compound results in increased cell death], in Cerebellum, Neurons, Cells, Cultured (PMID 28837763)
- G(M1) Ganglioside inhibits the reaction [the compound results in decreased cell population proliferation], in PC12 Cells (PMID 25545984)
- MCC-257 inhibits the reaction [the compound results in decreased cell population proliferation], in PC12 Cells (PMID 25545984)
- the compound analog results in decreased cell population proliferation, in Brain, Cell Line, Tumor (PMID 23727015)
- the compound results in decreased cell population proliferation, in PC12 Cells (PMID 25545984)
- the compound results in decreased cell population proliferation, in Cerebellum, Oligodendroglia (PMID 25936639)
- the compound results in decreased cell population proliferation, in Brain, Cell Line, Tumor (PMID 23727015)
- 2-Methoxyestradiol promotes the reaction [the compound results in decreased cellular metabolic process], in PC12 Cells (PMID 32461003)
- 2-Methoxyestradiol promotes the reaction [the compound results in decreased cellular metabolic process], in Hepatocytes, Cell Line (PMID 32461003)
- benzyloxycarbonylleucyl-leucyl-leucine aldehyde inhibits the reaction [the compound results in decreased cellular metabolic process], in PC12 Cells (PMID 32461003)
- benzyloxycarbonylleucyl-leucyl-leucine aldehyde inhibits the reaction [the compound results in decreased cellular metabolic process], in Hepatocytes, Cell Line (PMID 32461003)
- CA 074 methyl ester inhibits the reaction [the compound results in decreased cellular metabolic process], in Cerebral Cortex, Neurons, Cells, Cultured (PMID 34999165)
- cobaltous chloride inhibits the reaction [the compound results in decreased cellular metabolic process], in Hepatocytes, Cell Line (PMID 32461003)
- HIF1A protein inhibits the reaction [the compound results in decreased cellular metabolic process], in PC12 Cells (PMID 32461003)
- HIF1A protein inhibits the reaction [the compound results in decreased cellular metabolic process], in Hepatocytes, Cell Line (PMID 32461003)
- the compound results in decreased cellular metabolic process, in PC12 Cells (PMID 32461003)
- the compound results in decreased cellular metabolic process, in Hepatocytes, Cell Line (PMID 32461003)
- the compound results in decreased cellular metabolic process, in Cerebral Cortex, Neurons, Cells, Cultured (PMID 34999165)
- protocatechuic acid inhibits the reaction [the compound results in decreased cellular metabolic process], in PC12 Cells (PMID 32461003)
- protocatechuic acid inhibits the reaction [the compound results in decreased cellular metabolic process], in Hepatocytes, Cell Line (PMID 32461003)
- pyrazolanthrone inhibits the reaction [the compound results in decreased cellular metabolic process], in Cerebral Cortex, Neurons, Cells, Cultured (PMID 34999165)
- Fish Oils inhibits the reaction [the compound results in increased cellular response to DNA damage stimulus] (PMID 20970192)
- the compound results in increased cellular response to DNA damage stimulus (PMID 20970192, 24941299)
- the compound results in increased cholesterol biosynthetic process (PMID 24941299)
- Apigenin inhibits the reaction [the compound affects cognition] (PMID 35373622)
- the compound affects cognition (PMID 35373622)
- Apigenin inhibits the reaction [[the compound results in increased detection of oxidative stress] which results in decreased superoxide dismutase activity], in Brain (PMID 35373622)
- Apigenin inhibits the reaction [[the compound results in increased detection of oxidative stress] which results in increased abundance of Malondialdehyde], in Brain (PMID 35373622)
- Apigenin inhibits the reaction [[the compound results in increased detection of oxidative stress] which results in increased abundance of Nitrites], in Brain (PMID 35373622)
- Apigenin inhibits the reaction [[the compound results in increased detection of oxidative stress] which results in increased lactate dehydrogenase activity], in Brain (PMID 35373622)
- the compound results in increased detection of oxidative stress, in Plasma (PMID 25975991)
- the compound results in increased detection of oxidative stress, in Brain (PMID 35373622)
- [the compound results in increased detection of oxidative stress] which results in decreased abundance of Glutathione, in Brain (PMID 35373622)
- [the compound results in increased detection of oxidative stress] which results in decreased superoxide dismutase activity, in Brain (PMID 35373622)
- [the compound results in increased detection of oxidative stress] which results in increased abundance of Malondialdehyde, in Brain (PMID 35373622)
- [the compound results in increased detection of oxidative stress] which results in increased abundance of Nitrites, in Brain (PMID 35373622)
- [the compound results in increased detection of oxidative stress] which results in increased expression of ACHE protein, in Brain (PMID 35373622)
- [the compound results in increased detection of oxidative stress] which results in increased lactate dehydrogenase activity, in Brain (PMID 35373622)
- the compound affects estrogen biosynthetic process, in Plasma (PMID 32140736)
- [the compound affects estrogen biosynthetic process] which affects the abundance of Estradiol, in Plasma (PMID 32140736)
- the compound results in decreased glutathione biosynthetic process (PMID 20970192, 24941299)
- the compound results in increased glutathione biosynthetic process, in Kidney Cortex (PMID 7503776)
- the compound results in decreased glutathione peroxidase activity (PMID 20970192, 24941299)
- the compound results in increased growth, in Retinal Ganglion Cells (PMID 2430425)
- Apigenin inhibits the reaction [the compound results in increased lactate dehydrogenase activity], in Brain (PMID 35373622)
- the compound results in increased lactate dehydrogenase activity, in Brain (PMID 35373622)
- the compound results in increased lipid catabolic process (PMID 24941299)
- Apigenin inhibits the reaction [the compound results in decreased locomotion involved in locomotory behavior] (PMID 35373622)
- the compound results in decreased locomotion involved in locomotory behavior (PMID 35373622)
- the compound affects lysosomal membrane organization, in Cerebral Cortex, Neurons, Cells, Cultured, Lysosomes (PMID 34999165)
- Apigenin inhibits the reaction [the compound affects myelin maintenance], in Brain (PMID 35373622)
- the compound affects myelin maintenance, in Brain (PMID 35373622)
- the compound affects negative regulation of DNA biosynthetic process, in Embryonic Structures (PMID 11864458)
- the compound affects negative regulation of RNA biosynthetic process, in Embryonic Structures (PMID 11864458)
- Apigenin inhibits the reaction [the compound results in decreased neuromuscular process] (PMID 35373622)
- the compound results in decreased neuromuscular process (PMID 35373622)
- the compound results in decreased neuron projection extension, in Cerebellar Cortex, Neurons (PMID 26965727)
- Apigenin inhibits the reaction [[the compound affects neurotransmitter metabolic process] which results in decreased abundance of Acetylcholine], in Brain (PMID 35373622)
- Apigenin inhibits the reaction [[the compound affects neurotransmitter metabolic process] which results in decreased abundance of gamma-Aminobutyric Acid], in Brain (PMID 35373622)
- Apigenin inhibits the reaction [[the compound affects neurotransmitter metabolic process] which results in decreased abundance of Serotonin], in Brain (PMID 35373622)
- Apigenin inhibits the reaction [[the compound affects neurotransmitter metabolic process] which results in increased abundance of Glutamic Acid], in Brain (PMID 35373622)
- the compound affects neurotransmitter metabolic process, in Brain (PMID 35373622)
- [the compound affects neurotransmitter metabolic process] which results in decreased abundance of Acetylcholine, in Brain (PMID 35373622)
- [the compound affects neurotransmitter metabolic process] which results in decreased abundance of gamma-Aminobutyric Acid, in Brain (PMID 35373622)
- [the compound affects neurotransmitter metabolic process] which results in decreased abundance of Serotonin, in Brain (PMID 35373622)
- [the compound affects neurotransmitter metabolic process] which results in increased abundance of Glutamic Acid, in Brain (PMID 35373622)
- the compound results in increased nitric oxide biosynthetic process, in Cerebellum, Neurons, Cells, Cultured (PMID 28837763)
- the compound affects placenta blood vessel development, in Placenta (PMID 11864458)
- the compound affects positive regulation of apoptotic process, in Embryonic Structures (PMID 11864458)
- fasudil inhibits the reaction [the compound results in increased positive regulation of cytokine production involved in inflammatory response], in Spinal Nerve Roots, Microglia (PMID 30462329)
- the compound results in increased positive regulation of cytokine production involved in inflammatory response, in Spinal Nerve Roots, Microglia (PMID 30462329)
- the compound results in decreased P-type sodium:potassium-exchanging transporter activity, in Brain (PMID 2854566)
- [the compound co-treated with diphenyldiselenide] results in increased reactive oxygen species biosynthetic process, in Liver (PMID 24459674)
- the compound results in increased reactive oxygen species biosynthetic process, in Liver (PMID 24459674)
- the compound results in increased regeneration, in Retinal Ganglion Cells (PMID 2430425)
- the compound results in increased response to oxidative stress, in Cerebellum, Neurons (PMID 11114198)
- fasudil inhibits the reaction [the compound results in increased Rho-dependent protein serine/threonine kinase activity], in Spinal Nerve Roots (PMID 30462329)
- the compound results in increased Rho-dependent protein serine/threonine kinase activity, in Spinal Nerve Roots (PMID 30462329)
- the compound results in increased superoxide anion generation, in Cerebellum, Neurons, Cells, Cultured (PMID 28837763)
- Apigenin inhibits the reaction [the compound results in decreased superoxide dismutase activity], in Brain (PMID 35373622)
- the compound results in decreased superoxide dismutase activity, in Brain (PMID 35373622)
- the compound results in decreased thioredoxin-disulfide reductase activity, in Kidney (PMID 24459674)
- the compound results in decreased thioredoxin-disulfide reductase activity, in Liver (PMID 24459674)
- the compound results in decreased thioredoxin-disulfide reductase activity, in Brain (PMID 24459674)
- the compound results in decreased thioredoxin-disulfide reductase activity, in Cerebral Cortex (PMID 28027877)
- the compound results in increased triglyceride biosynthetic process (PMID 24941299)

Compound: Methylmercury Compounds (MeSH D008767)
